# LtbR - Streptomycetaceae

Organism: Streptomycetaceae
Source: RegPrecise 3
Regulator type: Transcription factor
Regulation mode: repressor
Genomes: Streptomyces coelicolor A3(2) (3 genes); Streptomyces avermitilis MA-4680 (3 genes); Streptomyces griseus subsp. griseus NBRC 13350 (3 genes); Streptomyces scabiei 87.22 (3 genes)
Most common sites: CGTTTCACAGAGTGAGACG, CGTCTCACTCTGTGAAACG

Regulated gene orthologs, most conserved first:
- ltbR (Leucine and tryptophan biosynthesis transcriptional regulator LtbR, IclR family): 4 of 4 genomes (SCO5552, SAV_2687, SGR_1930, SCAB_26621)
- leuC (3-isopropylmalate dehydratase large subunit (EC 4.2.1.33)): 4 of 4 genomes (SCO5553, SAV_2686, SGR_1929, SCAB_26611)
- leuD (3-isopropylmalate dehydratase small subunit (EC 4.2.1.33)): 4 of 4 genomes (SCO5554, SAV_2685, SGR_1928, SCAB_26601)

Biological process: Leucine biosynthesis
Regulator family: IclR
